MED1: pathway-derived functional interactions
Reactome functional interaction network. Organism: Homo sapiens.

MED1 acts on and is inhibited (-) by [activation, inhibition, same complex, shared input] NR1D1, NR1H2, NR1H3, NR1H4, RXRB.
MED1 acts on and is inhibited (-) by [activation, inhibition, shared input] HDAC3, NCOR1, NCOR2.
MED1 acts on and is inhibited (-) by [activation, inhibition] AHRR, GPS2, JUN, MTF1, RELA, TGFB1, TNF, WNT1, WNT10B.
MED1 inhibits (-) and is acted on by [activation, inhibition, same complex, same reaction, shared input] SP1.
MED1 inhibits (-) and is acted on by [activation, inhibition, same reaction] CEBPA.
MED1 is acted on by [activation] AJUBA, CTNNB1.
MED1 is acted on by [expression control, same complex, same reaction, shared input] PPARG.
MED1 is acted on by [expression control, same complex, shared input] PPARD.
MED1 is functionally linked, without direction, to [predicted, shared input] TRRAP.
MED1 is functionally linked, without direction, to [same complex, same reaction, shared input] AR, CCNC, CDK8, CREBBP, EP300, ESRRA, FAM120B, HELZ2, MED10, MED12, MED13, MED14, MED15, MED16, MED17, MED20, MED23, MED24, MED25, MED26, MED27, MED30, MED31, MED4, MED6, MED7, MED8, NCOA3, NCOA6, PPARGC1A, PPARGC1B, RORA, THRAP3.
MED1 is functionally linked, without direction, to [same complex, same reaction] CDK19, MED11, MED13L, MED18, MED19, MED21, MED22, MED28, MED29, MED9.
MED1 is functionally linked, without direction, to [same complex, shared input] ASH2L, DPY30, ESR1, ESR2, ESRRB, ESRRG, H3-3A, H3C1, H3C15, H4C1, HNF4A, HNF4G, KDM6A, KMT2D, NCOA4, NR0B1, NR0B2, NR1D2, NR1I2, NR1I3, NR2C1, NR2C2, NR2C2AP, NR2E1, NR2E3, NR2F1, NR2F6, NR3C1, NR3C2, NR4A1, NR4A2, NR4A3, NR5A1, NR5A2, NR6A1, NRBF2, NRBP1, PAGR1, PAXIP1, PGR, RARA, RARB, RARG, RBBP5, RORB, RORC, RXRG, THRA, THRB, USF1, USF2, VDR, WDR5.
MED1 is functionally linked, without direction, to [same complex] SNW1.
MED1 is functionally linked, without direction, to [same reaction] AHR, ARID1A, BAF53A, BAZ1B, BMAL1, CARM1, CCND3, CDK4, CEBPB, CHAF1A, CHD9, CLOCK, EBF1, NFYA, NFYB, NFYC, NPAS2, NRF1, SMARCC2, SMARCD3, SREBF1, SREBF2, SUPT16H, TGS1, TOP2B.
MED1 is functionally linked, without direction, to [shared input] FABP1, FABP4, HDAC1, PITX2, SIN3A, SIN3B.
MED1 is inhibited by (-) [inhibition, same complex, same reaction, shared input] NCOA1, NCOA2, PPARA, RXRA, TBL1X, TBL1XR1.
MED1 is inhibited by (-) [inhibition] ARNT, ARNT2, CDK5.